A KEGG ortholog group

Functional classification:
* KEGG Orthology (KO) > Brite Hierarchies > Protein families: genetic information processing > Transcription factors
* KEGG Orthology (KO) > Brite Hierarchies > Protein families: genetic information processing > Ubiquitin system
* Transcription factors > Eukaryotic type > Zinc finger > Cys2His2 BTB-ZF factors
* Ubiquitin system > Ubiquitin ligases (E3) > Multi subunit Ring-finger type E3 > Cul3 complex > Adoptor and target recognizing subunit (BTB)

The ortholog described above: zinc finger and BTB domain-containing protein 32
KEGG ortholog K10506
Symbol: ZBTB32, TZFP

Genes in model organisms:
* Homo sapiens (human): ZBTB32
* Mus musculus (house mouse): Zbtb32
* Rattus norvegicus (rat): Zbtb32

References:
* Hoatlin ME et al. A novel BTB/POZ transcriptional repressor protein interacts with the Fanconi anemia group C protein and PLZF. Blood 94:3737-47 (1999)
